# FAR4, fatty acyl-CoA reductase 4 (Arabidopsis thaliana)

Lipid-related gene in the LIPID MAPS Proteome Database (LMP010978). Gene ID 823579. UniProt Q9LXN3.

Synonyms: fatty acid reductase 4
Alternate names: fatty acyl-CoA reductase 4
EC Number: 1.2.1.n2
Summary: Encodes a member of the eight-member gene family encoding alcohol-forming fatty acyl-CoA reductases (FARs) identified in Arabidopsis thaliana. Three of the FARs, FAR1 (At5g22500), FAR4 (At3g44540) and FAR5 (At3g44550), are shown to generate the fatty alcohols found in root, seed coat, and wound-induced leaf tissue.
Catalytic Activity: Hexadecanal + CoA + NADP(+) = hexadecanoyl-CoA + NADPH.
Function: Catalyzes the reduction of fatty acyl-CoA to fatty alcohols. {ECO:0000250}.
Similarity: Belongs to the fatty acyl-CoA reductase family. {ECO:0000305}.
KEGG pathways: Cutin, suberine and wax biosynthesis; Peroxisome
Reactome pathways: Plasmalogen biosynthesis
GO function: fatty-acyl-CoA reductase (alcohol-forming) activity (IEA); long-chain-fatty-acyl-CoA reductase activity (IDA)
GO process: lipid metabolic process (IEA); response to salt stress (IEP); response to wounding (IMP); suberin biosynthetic process (IMP)
Domains: Fatty acyl-CoA reductase; Male sterility, NAD-binding; NAD(P)-binding domain